Pathway figure: Fatty acid synthesis pathway in L
Paper: Dissecting the High Esterase/Lipase Activity and Probiotic Traits in Lactiplantibacillus plantarum B22: A Genome-Guided Functional Characterization. Yunmei Chai, et al. Foods. 2025 Jul;14(13). PMC12248764, F5
Candidate Homo sapiens genes, from OCR of the figure and alias matching: ACP1, HES2, ACY1

Caption: Fatty acid synthesis pathway in L. plantarum B22
